IGHV3-13: pathway-derived functional interactions
Reactome functional interaction network. Organism: Homo sapiens.

- IGHV3-13 acts on [catalysis, same complex, shared input] VAV2, VAV3.
- IGHV3-13 acts on [catalysis] C2, C4A, C4B, GAB2, GRAP2, ITK, LAT, LAT2, LCP2, PRKCQ, RAC1, SHC1, TEC.
- IGHV3-13 acts on and is acted on by [activation, catalysis, same complex, shared input] C1QA, C1QB, C1QC.
- IGHV3-13 acts on and is acted on by [catalysis, same complex, shared input] BLNK, BTK, CD247, CD3G, CD79A, CD79B, FCGR1A, FCGR2A, FCGR3A, GRB2, IGHD, IGHG1, IGHG2, IGHG3, IGHG4, IGHM, IGHV1-2, IGKC, IGKV1-12, IGKV1-16, IGKV1-17, IGKV1-33, IGKV1-39, IGKV1-5, IGKV1D-12, IGKV1D-16, IGKV2-29, IGKV2-30, IGKV2D-28, IGKV2D-30, IGKV2D-40, IGKV3-11, IGKV3-15, IGKV3-20, IGKV3D-20, IGKV4-1, IGKV5-2, IGLC1, IGLC2, IGLC3, IGLC6, IGLC7, IGLV, IGLV1-40, IGLV1-44, IGLV1-47, IGLV1-51, IGLV2-11, IGLV2-14, IGLV2-23, IGLV2-8, IGLV3-1, IGLV3-19, IGLV3-21, IGLV3-25, IGLV3-27, IGLV6-57, IGLV7-43, NCK1, PLCG1, PLCG2, SH3KBP1, SOS1, V1-11, V1-13, V1-16, V1-20, V1-3, V1-5, V1-7, V1-9, V2-11, V2-15, V2-17, V2-19, V2-8, V3-2, V3-3, V3-4, V4-1, V4-2, V4-6, V5-1, V5-4, V5-6, VAV1.
- IGHV3-13 acts on and is acted on by [catalysis, shared input] IGHV, IGHV1-46, IGHV1-69, IGHV2-5, IGHV2-70, IGHV3-11, IGHV3-23, IGHV3-30, IGHV3-33, IGHV3-48, IGHV3-53, IGHV3-7, IGHV3-9, IGHV4-34, IGHV4-39, IGHV4-59, IGHV7-81.
- IGHV3-13 inhibits (-) and is acted on by [catalysis, inhibition, same complex] LYN.
- IGHV3-13 inhibits (-) and is acted on by [catalysis, inhibition] BLK, FYN.
- IGHV3-13 is acted on by [activation] CRP.
- IGHV3-13 is acted on by [catalysis, inhibition, same complex, shared input] SYK.
- IGHV3-13 is acted on by [catalysis] FGR, HCK, SRC, YES1.
- IGHV3-13 is functionally linked, without direction, to [same complex, same reaction, shared input] CD22, PTPN6.
- IGHV3-13 is functionally linked, without direction, to [same complex, shared input] CRK, DOCK1, ELMO1, ELMO2, FCAMR, FCER1A, FCER1G, FCGR2B, IGLL1, MS4A2, PIK3CA, PIK3CB, PIK3R1, PIK3R2, SERPING1, VPREB1, VPREB3.
- IGHV3-13 is functionally linked, without direction, to [same complex] AMBP, C1R, C1S, IGHA1, IGHA2, IGHE, JCHAIN.
- IGHV3-13 is functionally linked, without direction, to [shared input] ACTR2, ACTR3, ARPC1A, ARPC1B, ARPC2, ARPC3, ARPC4, ARPC5, MYH2, MYO1C.